Glycan: (Glc)2 (GlcA)1 (Man)1 (Man4,6Pyr)1
KEGG glycan G06984

Properties
- Mass: 912.8
- Composition: (Glc)2 (GlcA)1 (Man)1 (Man4,6Pyr)1

Comment
- Pyr:1-carboxyethylidene (pyruvic acid acetal)

Cross-references
- CCSD
- GlyTouCan: G91675HY
- JCGGDB: JCGG-STR012863
